OptFlux repository model iBP722: Transport
Organism: an organism that the file does not name
285 reactions and 204 genes.
The model file names no subsystems; reactions are grouped by the subsystem or pathway that their identifiers have in BiGG, VMH, KEGG or MetaCyc, so a group may be only a fragment of its pathway.

1. GALURfep
   D-Galacturonate [extracellular space] <=> D-Galacturonate [periplasm]

2. GALURabc
   D-Galacturonate [periplasm] + H2O [cytosol] + ATP [cytosol] => D-Galacturonate [cytosol] + ADP [cytosol] + Orthophosphate [cytosol]
   Genes: (((((Asuc_0320 or Asuc_1684) or Asuc_1695) or Asuc_1746) or Asuc_1528) or Asuc_1717) or Asuc_1715

3. UDPGfep
   UDP-glucose [extracellular space] <=> UDP-glucose [periplasm]

4. GLYCfep
   Glycerol [extracellular space] <=> Glycerol [periplasm]

5. GlycSpc
   H+ [periplasm] + Glycerol [periplasm] => H+ [cytosol] + Glycerol [cytosol]
   Genes: Asuc_1603

6. GLU_Lfep
   L-Glutamate [extracellular space] <=> L-Glutamate [periplasm]

7. GluLABC
   L-Glutamate [periplasm] + H2O [cytosol] + ATP [cytosol] => L-Glutamate [cytosol] + ADP [cytosol] + Orthophosphate [cytosol]
   Genes: (((((Asuc_1950 or Asuc_1951) or Asuc_0620) or Asuc_0300) or Asuc_1668) or Asuc_1949) or Asuc_0928

8. GluLSpc
   L-Glutamate [periplasm] + Sodium [periplasm] => L-Glutamate [cytosol] + Sodium [cytosol]
   Genes: Asuc_0452

9. GluLSHpc
   L-Glutamate [periplasm] + H+ [periplasm] => L-Glutamate [cytosol] + H+ [cytosol]
   Genes: Asuc_0217

10. SUCRfep
   Sucrose [extracellular space] <=> Sucrose [periplasm]

11. SucrPTS
   Phosphoenolpyruvate [cytosol] + Sucrose [periplasm] => Pyruvate [cytosol] + Sucrose 6-phosphate [cytosol]
   Genes: (Asuc_0996 or Asuc_0975) or Asuc_0914

12. SucrSpc
   H+ [periplasm] + Sucrose [periplasm] <=> Sucrose [cytosol] + H+ [cytosol]
   Genes: Asuc_1397

13. THMMPfep
   Thiamin monophosphate [extracellular space] <=> Thiamin monophosphate [periplasm]

14. ThmmpABC
   Thiamin monophosphate [periplasm] + H2O [cytosol] + ATP [cytosol] => ADP [cytosol] + Orthophosphate [cytosol] + Thiamin monophosphate [cytosol]
   Genes: ((Asuc_1129 or Asuc_0181) or Asuc_1131) or Asuc_1130

15. COBALT2fep
   Co2+ [extracellular space] <=> Co2+ [periplasm]

16. Co2HANTI
   Co2+ [periplasm] => Co2+ [cytosol]
   Genes: Asuc_1979

17. Co2fcp
   Co2+ [cytosol] => Co2+ [periplasm]
   Genes: Asuc_1919

18. COBALTHpc
   H+ [periplasm] + Co2+ [cytosol] => Co2+ [periplasm] + H+ [cytosol]
   Genes: Asuc_0551 or Asuc_1517

19. COBALTabc
   H2O [cytosol] + Co2+ [cytosol] + ATP [cytosol] => ADP [cytosol] + Orthophosphate [cytosol] + Co2+ [periplasm]
   Genes: Asuc_1728

20. NACfec
   Nicotinate [extracellular space] <=> Nicotinate [cytosol]

21. Acf
   Acetate [cytosol] <=> Acetate [periplasm]
   Genes: Asuc_0919

22. ACfep
   Acetate [extracellular space] <=> Acetate [periplasm]

23. CYTDfep
   Cytidine [extracellular space] <=> Cytidine [periplasm]

24. CytdSpc
   H+ [periplasm] + Cytidine [periplasm] <=> Cytidine [cytosol] + H+ [cytosol]
   Genes: Asuc_0358

25. GLN_Lfep
   L-Glutamine [extracellular space] <=> L-Glutamine [periplasm]

26. GlnABC
   H2O [cytosol] + L-Glutamine [periplasm] + ATP [cytosol] => ADP [cytosol] + Orthophosphate [cytosol] + L-Glutamine [cytosol]
   Genes: (((Asuc_0389 or Asuc_0620) or Asuc_0300) or Asuc_1668) or Asuc_1949

27. SORBfep
   D-Sorbitol [extracellular space] <=> D-Sorbitol [periplasm]

28. SORBtpc
   D-Sorbitol [periplasm] + H+ [periplasm] <=> H+ [cytosol] + D-Sorbitol [cytosol]
   Genes: Asuc_0496

29. SorbPTS
   D-Sorbitol [periplasm] + Phosphoenolpyruvate [cytosol] => Sorbitol 6-phosphate [cytosol] + Pyruvate [cytosol]
   Genes: ((Asuc_0455 or Asuc_0435) or Asuc_0434) or Asuc_0436

30. 5DGLCNfep
   5-Dehydro-D-gluconate [extracellular space] <=> 5-Dehydro-D-gluconate [periplasm]

31. 5DGlucSYMP
   5-Dehydro-D-gluconate [periplasm] + H+ [periplasm] => 5-Dehydro-D-gluconate [cytosol] + H+ [cytosol]
   Genes: (Asuc_1848 or Asuc_0889) or Asuc_0119

32. HCO3fep
   Carbonic acid [extracellular space] <=> Carbonic acid [periplasm]

33. Bicarbonate transport via ABC
   H2O [cytosol] + ATP [cytosol] + Carbonic acid [periplasm] => ADP [cytosol] + Orthophosphate [cytosol] + Carbonic acid [cytosol]
   Genes: Asuc_1131

34. CYS_Lfep
   L-Cysteine [extracellular space] <=> L-Cysteine [periplasm]

35. CysABC
   L-Cysteine [periplasm] + H2O [cytosol] + ATP [cytosol] => ADP [cytosol] + Orthophosphate [cytosol] + L-Cysteine [cytosol]
   Genes: (((Asuc_0389 or Asuc_0620) or Asuc_0300) or Asuc_1668) or Asuc_1949

36. CYSpc
   H+ [periplasm] + L-Cysteine [cytosol] <=> L-Cysteine [periplasm] + H+ [cytosol]
   Genes: Asuc_0079 or Asuc_0671

37. CYStpc
   H+ [periplasm] + L-Cysteine [cytosol] => L-Cysteine [periplasm] + H+ [cytosol]
   Genes: Asuc_0531

38. FE3fep
   Fe3+ [extracellular space] <=> Fe3+ [periplasm]

39. Fe3ABC
   H2O [cytosol] + Fe3+ [periplasm] + ATP [cytosol] => Fe3+ [cytosol] + ADP [cytosol] + Orthophosphate [cytosol]
   Genes: ((((((((((((Asuc_0320 or Asuc_0793) or Asuc_1695) or Asuc_1684) or Asuc_1746) or Asuc_1821) or Asuc_1528) or Asuc_1717) or Asuc_1715) or Asuc_1949) or Asuc_0181) or Asuc_1131) or Asuc_1020) or Asuc_1430

40. FE3abcp
   Fe3+ [cytosol] + H2O [cytosol] + ATP [cytosol] => ADP [cytosol] + Fe3+ [periplasm] + Orthophosphate [cytosol]
   Genes: Asuc_1034

41. MN2fec
   Manganese [extracellular space] <=> Manganese [cytosol]

42. 4FE4Sfec
   [4Fe-4S] iron-sulfur cluster [extracellular space] <=> [4Fe-4S] iron-sulfur cluster [cytosol]

43. HEMEOfec
   Heme O C49H56FeN4O5 [extracellular space] <=> Heme O C49H56FeN4O5 [cytosol]

44. SO4fep
   Sulfate [extracellular space] <=> Sulfate [periplasm]

45. SO4ABC
   H2O [cytosol] + ATP [cytosol] + Sulfate [periplasm] => ADP [cytosol] + Orthophosphate [cytosol] + Sulfate [cytosol]
   Genes: (((((((((((((((((Asuc_0793 or Asuc_1684) or Asuc_1695) or Asuc_0620) or Asuc_0300) or Asuc_1746) or Asuc_0786) or Asuc_0843) or Asuc_1717) or Asuc_1715) or Asuc_1949) or Asuc_0928) or Asuc_0181) or Asuc_0180) or Asuc_1693) or Asuc_1131) or Asuc_1694) or Asuc_1430) or Asuc_1692

46. SO4Spc
   H+ [periplasm] + Sulfate [periplasm] => Sulfate [cytosol] + H+ [cytosol]
   Genes: Asuc_2058 or Asuc_1199

47. FUMfep
   Fumarate [extracellular space] <=> Fumarate [periplasm]

48. AspFumANTI
   Fumarate [cytosol] + L-Aspartate [periplasm] <=> L-Aspartate [cytosol] + Fumarate [periplasm]
   Genes: Asuc_0142

49. ASPALAantipc
   L-Aspartate [periplasm] + L-Alanine [cytosol] <=> L-Alanine [periplasm] + L-Aspartate [cytosol]
   Genes: Asuc_0023

50. AlaABC
   L-Alanine [periplasm] + H2O [cytosol] + ATP [cytosol] => ADP [cytosol] + Orthophosphate [cytosol] + L-Alanine [cytosol]
   Genes: (((Asuc_0389 or Asuc_0620) or Asuc_0300) or Asuc_1668) or Asuc_1949

51. ALA_Lfep
   L-Alanine [extracellular space] <=> L-Alanine [periplasm]

52. MalFumANTI
   Fumarate [periplasm] + (S)-Malate [cytosol] <=> Fumarate [cytosol] + (S)-Malate [periplasm]
   Genes: Asuc_1999 or Asuc_0142

53. MalSipc
   Sodium [periplasm] + (S)-Malate [periplasm] => Sodium [cytosol] + (S)-Malate [cytosol]
   Genes: Asuc_1568 or Asuc_0020

54. MalAkgANTI
   2-Oxoglutarate [periplasm] + (S)-Malate [cytosol] => 2-Oxoglutarate [cytosol] + (S)-Malate [periplasm]
   Genes: Asuc_0183 or Asuc_1482

55. MAL_Lfep
   (S)-Malate [extracellular space] <=> (S)-Malate [periplasm]

56. MalSpc
   H+ [periplasm] + (S)-Malate [periplasm] => H+ [cytosol] + (S)-Malate [cytosol]
   Genes: ((((((Asuc_0156 or Asuc_1577) or Asuc_1921) or Asuc_0368) or Asuc_0148) or Asuc_0271) or Asuc_0272) or Asuc_1165

57. FumSpc
   H+ [periplasm] + Fumarate [periplasm] => Fumarate [cytosol] + H+ [cytosol]
   Genes: ((((((Asuc_0156 or Asuc_1577) or Asuc_1921) or Asuc_0368) or Asuc_0148) or Asuc_0271) or Asuc_0272) or Asuc_1165

58. FumSipc
   Sodium [periplasm] + Fumarate [periplasm] => Fumarate [cytosol] + Sodium [cytosol]
   Genes: Asuc_1568 or Asuc_0020

59. NA1fep
   Sodium [extracellular space] <=> Sodium [periplasm]

60. DAD_5fec
   5'-Deoxyadenosine [extracellular space] <=> 5'-Deoxyadenosine [cytosol]

61. ARG_Lfep
   L-Arginine [extracellular space] <=> L-Arginine [periplasm]

62. ArgABC
   L-Arginine [periplasm] + H2O [cytosol] + ATP [cytosol] => ADP [cytosol] + Orthophosphate [cytosol] + L-Arginine [cytosol]
   Genes: ((((((((((((((((Asuc_0299 or Asuc_1951) or Asuc_0793) or Asuc_0389) or Asuc_0620) or Asuc_0300) or Asuc_1668) or Asuc_0617) or Asuc_0619) or Asuc_0618) or Asuc_1949) or Asuc_1807) or Asuc_0928) or Asuc_0181) or Asuc_1131) or Asuc_1430) or Asuc_0032) or Asuc_1949

63. ArgScp
   L-Arginine [periplasm] + H+ [periplasm] => L-Arginine [cytosol] + H+ [cytosol]
   Genes: Asuc_0217

64. CA2fec
   Calcium [extracellular space] <=> Calcium [cytosol]

65. Co2fpc
   CO2 [periplasm] <=> CO2 [cytosol]
   Genes: Asuc_0408

66. FDXOXDH
   NADH [cytosol] + Sodium [periplasm] + Oxidized ferredoxin [cytosol] => Reduced ferredoxin [cytosol] + Sodium [cytosol] + NAD+ [cytosol]
   Genes: (((((Asuc_1740 or Asuc_1735) or Asuc_0602) or Asuc_1738) or Asuc_0603) or Asuc_1739) or Asuc_1736

67. GLC_Dfep
   D-Glucose [extracellular space] <=> D-Glucose [periplasm]

68. GlcPTS, EC 2.7.3.9
   D-Glucose [periplasm] + Phosphoenolpyruvate [cytosol] => D-Glucose 6-phosphate [cytosol] + Pyruvate [cytosol]
   Genes: ((Asuc_0994 or Asuc_0995) or Asuc_0996) or Asuc_0127

69. GlcSpc
   D-Glucose [periplasm] + H+ [periplasm] <=> D-Glucose [cytosol] + H+ [cytosol]
   Genes: Asuc_0496

70. Glcfcp
   D-Glucose [cytosol] => D-Glucose [periplasm]
   Genes: Asuc_1424

71. GTHRDfec
   Glutathione [extracellular space] <=> Glutathione [cytosol]

72. SUCCfep
   Succinate [extracellular space] <=> Succinate [periplasm]

73. SuccSpc
   H+ [periplasm] + Succinate [periplasm] <=> Succinate [cytosol] + H+ [cytosol]
   Genes: (((((((Asuc_0156 or Asuc_1577) or Asuc_1921) or Asuc_0368) or Asuc_0148) or Asuc_0271) or Asuc_0272) or Asuc_1165) or Asuc_0142

74. SuccCitANTI
   Succinate [cytosol] + Citrate [periplasm] => Citrate [cytosol] + Succinate [periplasm]
   Genes: Asuc_0183 or Asuc_1482

75. SuccSipc
   Sodium [periplasm] + Succinate [periplasm] => Sodium [cytosol] + Succinate [cytosol]
   Genes: Asuc_1568 or Asuc_0020

76. ARAB_Lfep
   L-Arabinose [extracellular space] <=> L-Arabinose [periplasm]

77. ArabABC
   H2O [cytosol] + L-Arabinose [periplasm] + ATP [cytosol] => ADP [cytosol] + Orthophosphate [cytosol] + L-Arabinose [cytosol]
   Genes: Asuc_0490 or Asuc_0491

78. GCALDfec
   Glycolaldehyde [extracellular space] <=> Glycolaldehyde [cytosol]

79. CYST_Lfep
   L-Cystathionine [extracellular space] <=> L-Cystathionine [periplasm]

80. L cystine transport via ABC system
   H2O [cytosol] + L-Cystathionine [periplasm] + ATP [cytosol] => L-Cystathionine [cytosol] + ADP [cytosol] + Orthophosphate [cytosol]
   Genes: (((Asuc_0299 or Asuc_0620) or Asuc_0300) or Asuc_1668) or Asuc_1949

81. 5MTAfec
   5'-Methylthioadenosine [extracellular space] <=> 5'-Methylthioadenosine [cytosol]

82. OAAfep
   Oxaloacetate [extracellular space] <=> Oxaloacetate [periplasm]

83. ASN_Lfep
   L-Asparagine [extracellular space] <=> L-Asparagine [periplasm]

84. AsnABC
   L-Asparagine [periplasm] + H2O [cytosol] + ATP [cytosol] => L-Asparagine [cytosol] + ADP [cytosol] + Orthophosphate [cytosol]
   Genes: (((Asuc_0389 or Asuc_0620) or Asuc_0300) or Asuc_1668) or Asuc_1949

85. NO3fep
   Nitrate [extracellular space] <=> Nitrate [periplasm]

86. No3No2ANTI
   Nitrate [periplasm] + Nitrite [cytosol] => Nitrite [periplasm] + Nitrate [cytosol]

87. NO2fep
   Nitrite [extracellular space] <=> Nitrite [periplasm]

88. NAR, EC 1.7.99.4
   Nitrate [cytosol] + 2 H+ [cytosol] + Menaquinol [cytosol] => Nitrite [cytosol] + H2O [cytosol] + 2 H+ [periplasm] + Menaquinone [cytosol]
   Genes: (((Asuc_2038 or Asuc_2036) or Asuc_2037) or Asuc_2034) or Asuc_2035

89. FORDHmq, EC 1.1.5.6
   H+ [periplasm] + Menaquinone [cytosol] + Formate [periplasm] => CO2 [periplasm] + Menaquinol [cytosol]
   Genes: (((Asuc_1704 or Asuc_1263) or Asuc_1262) or Asuc_1265) or Asuc_1264

90. HYDGmq, EC 1.12.99.6
   Menaquinone [cytosol] + Hydrogen [periplasm] => Menaquinol [cytosol]
   Genes: (((Asuc_1278 or Asuc_1277) or Asuc_1279) or Asuc_1281) or Asuc_1280

91. THMPPfep
   Thiamin diphosphate [extracellular space] <=> Thiamin diphosphate [periplasm]

92. ThmppABC
   Thiamin diphosphate [periplasm] + H2O [cytosol] + ATP [cytosol] => Thiamin diphosphate [cytosol] + ADP [cytosol] + Orthophosphate [cytosol]
   Genes: ((Asuc_1129 or Asuc_0181) or Asuc_1131) or Asuc_1130

93. THMPPtpc
   Thiamin diphosphate [cytosol] + H+ [periplasm] => Thiamin diphosphate [periplasm] + H+ [cytosol]
   Genes: Asuc_0531

94. TTDCAfep
   Tetradecanoic acid [extracellular space] <=> Tetradecanoic acid [periplasm]

95. HDCAfep
   Hexadecanoic acid [extracellular space] <=> Hexadecanoic acid [periplasm]

96. ADOCBLfec
   Adenosylcobalamin [extracellular space] <=> Adenosylcobalamin [cytosol]

97. PRO_Lfep
   L-Proline [extracellular space] <=> L-Proline [periplasm]

98. ProABC
   H2O [cytosol] + L-Proline [periplasm] + ATP [cytosol] => L-Proline [cytosol] + ADP [cytosol] + Orthophosphate [cytosol]
   Genes: (((Asuc_0389 or Asuc_0620) or Asuc_0300) or Asuc_1668) or Asuc_1949

99. O2fec
   Oxygen [extracellular space] <=> Oxygen [cytosol]

100. CU2fec
   Copper [extracellular space] <=> Copper [cytosol]

101. ZN2fep
   Zinc [extracellular space] <=> Zinc [periplasm]

102. Znfpc
   Zinc [periplasm] => Zinc [cytosol]
   Genes: Asuc_0416

103. KZnANTI
   H+ [periplasm] + Zinc [cytosol] + Potassium [periplasm] => Zinc [periplasm] + H+ [cytosol] + Potassium [cytosol]
   Genes: Asuc_0551 or Asuc_1517

104. Kfcp
   Potassium [cytosol] => Potassium [periplasm]
   Genes: Asuc_0965

105. Kfep
   Potassium [extracellular space] <=> Potassium [periplasm]

106. Kfpc
   Potassium [periplasm] => Potassium [cytosol]
   Genes: Asuc_1978

107. KSpc
   H+ [periplasm] + Potassium [periplasm] => H+ [cytosol] + Potassium [cytosol]
   Genes: (Asuc_0246 or Asuc_0512) or Asuc_1886

108. ZnABC
   Zinc [periplasm] + H2O [cytosol] + ATP [cytosol] => ADP [cytosol] + Orthophosphate [cytosol] + Zinc [cytosol]
   Genes: ((Asuc_1821 or Asuc_1826) or Asuc_1825) or Asuc_1782

109. PNTO_Rfep
   Pantothenate [extracellular space] <=> Pantothenate [periplasm]

110. PntoSpc
   Sodium [periplasm] + Pantothenate [periplasm] => Pantothenate [cytosol] + Sodium [cytosol]
   Genes: Asuc_0645

111. BTNfec
   Biotin [extracellular space] <=> Biotin [cytosol]

112. 24DABfep
   L-2,4-Diaminobutanoate [extracellular space] <=> L-2,4-Diaminobutanoate [periplasm]

113. 24DABNApc
   Sodium [periplasm] + L-2,4-Diaminobutanoate [periplasm] => L-2,4-Diaminobutanoate [cytosol] + Sodium [cytosol]
   Genes: Asuc_0284

114. NH4fep
   NH4+ [extracellular space] <=> NH4+ [periplasm]

115. H2O2fep
   Hydrogen peroxide [extracellular space] <=> Hydrogen peroxide [periplasm]

116. AHCYSfec
   S-Adenosyl-L-homocysteine [extracellular space] <=> S-Adenosyl-L-homocysteine [cytosol]

117. XTSNfep
   Xanthosine [extracellular space] <=> Xanthosine [periplasm]

118. XtsnSpc
   Xanthosine [periplasm] + H+ [periplasm] <=> Xanthosine [cytosol] + H+ [cytosol]
   Genes: Asuc_0358

119. XTSNabc
   Xanthosine [periplasm] + H2O [cytosol] + ATP [cytosol] => Xanthosine [cytosol] + ADP [cytosol] + Orthophosphate [cytosol]
   Genes: ((((Asuc_0498 or Asuc_1897) or Asuc_0082) or Asuc_0490) or Asuc_0173) or Asuc_0195

120. THR_Lfep
   L-Threonine [extracellular space] <=> L-Threonine [periplasm]

121. ThrABC
   H2O [cytosol] + L-Threonine [periplasm] + ATP [cytosol] => ADP [cytosol] + L-Threonine [cytosol] + Orthophosphate [cytosol]
   Genes: ((((((Asuc_1950 or Asuc_1951) or Asuc_0389) or Asuc_0620) or Asuc_0300) or Asuc_1668) or Asuc_1949) or Asuc_0928

122. ThrScp
   L-Threonine [cytosol] + H+ [periplasm] <=> L-Threonine [periplasm] + H+ [cytosol]
   Genes: Asuc_0716 or Asuc_1484

123. ThrSpc
   Sodium [periplasm] + L-Threonine [periplasm] => L-Threonine [cytosol] + Sodium [cytosol]
   Genes: Asuc_0947

124. GLU_Dfep
   D-Glutamate [extracellular space] <=> D-Glutamate [periplasm]

125. GluDSpc
   Sodium [periplasm] + D-Glutamate [periplasm] => D-Glutamate [cytosol] + Sodium [cytosol]
   Genes: Asuc_0452

126. PHE_Lfep
   L-Phenylalanine [extracellular space] <=> L-Phenylalanine [periplasm]

127. PheABC
   H2O [cytosol] + L-Phenylalanine [periplasm] + ATP [cytosol] => L-Phenylalanine [cytosol] + ADP [cytosol] + Orthophosphate [cytosol]
   Genes: (((Asuc_0389 or Asuc_0620) or Asuc_0300) or Asuc_1668) or Asuc_1949

128. RIB_Dfep
   D-Ribose [extracellular space] <=> D-Ribose [periplasm]

129. RIBtpc
   H+ [periplasm] + D-Ribose [periplasm] <=> D-Ribose [cytosol] + H+ [cytosol]
   Genes: Asuc_0496

130. RibABC
   H2O [cytosol] + ATP [cytosol] + D-Ribose [periplasm] => ADP [cytosol] + Orthophosphate [cytosol] + D-Ribose [cytosol]
   Genes: (Asuc_0195 or Asuc_0196) or Asuc_0197

131. MALTfep
   Maltose [extracellular space] <=> Maltose [periplasm]
   Genes: Asuc_0322

132. Maltose transport via ABC system, EC 3.6.3.19
   Maltose [periplasm] + H2O [cytosol] + ATP [cytosol] => ADP [cytosol] + Orthophosphate [cytosol] + Maltose [cytosol]
   Genes: (((((((((((((Asuc_0320 or Asuc_1684) or Asuc_1695) or Asuc_1746) or Asuc_0316) or Asuc_1754) or Asuc_1528) or Asuc_0318) or Asuc_1717) or Asuc_0317) or Asuc_1715) or Asuc_0319) or Asuc_1949) or Asuc_0181) or Asuc_1131

133. MALTtcp
   Maltose [cytosol] => Maltose [periplasm]
   Genes: Asuc_1424

134. NI2fec
   Nickel [extracellular space] <=> Nickel [cytosol]

135. GLYfep
   Glycine [extracellular space] <=> Glycine [periplasm]

136. GlyNaSpc
   Sodium [periplasm] + Glycine [periplasm] => Glycine [cytosol] + Sodium [cytosol]
   Genes: Asuc_0747 or Asuc_0284

137. GlyClSpc
   Chloride [periplasm] + Glycine [periplasm] => Chloride [cytosol] + Glycine [cytosol]
   Genes: Asuc_0284

138. ClANTI
   2 Chloride [periplasm] + H+ [cytosol] <=> 2 Chloride [cytosol] + H+ [periplasm]
   Genes: Asuc_0454

139. GALCT_Dfep
   D-Galactarate [extracellular space] <=> D-Galactarate [periplasm]

140. GalctSpc
   D-Galactarate [periplasm] + H+ [periplasm] <=> D-Galactarate [cytosol] + H+ [cytosol]
   Genes: Asuc_1584

141. CELLBfep
   Cellobiose [extracellular space] <=> Cellobiose [periplasm]

142. bGlucPTS
   Phosphoenolpyruvate [cytosol] + Cellobiose [periplasm] => 6-Phospho-beta-D-glucosyl-(1,4)-D-glucose [cytosol] + Pyruvate [cytosol]
   Genes: Asuc_0996 or Asuc_0975

143. CELLBtpc
   Cellobiose [periplasm] + H+ [periplasm] => Cellobiose [cytosol] + H+ [cytosol]
   Genes: Asuc_0128

144. CELLBtcp
   Cellobiose [cytosol] <=> Cellobiose [periplasm]
   Genes: Asuc_1424

145. HXANfep
   Hypoxanthine [extracellular space] <=> Hypoxanthine [periplasm]

146. Hxanfpc
   Hypoxanthine [periplasm] <=> Hypoxanthine [cytosol]
   Genes: Asuc_0940 or Asuc_1180

147. DGSNfep
   Deoxyguanosine [extracellular space] <=> Deoxyguanosine [periplasm]

148. DGSNabc
   H2O [cytosol] + Deoxyguanosine [periplasm] + ATP [cytosol] => Deoxyguanosine [cytosol] + ADP [cytosol] + Orthophosphate [cytosol]
   Genes: ((((Asuc_0498 or Asuc_1897) or Asuc_0082) or Asuc_0490) or Asuc_0173) or Asuc_0195

149. THYMDfep
   Thymidine [extracellular space] <=> Thymidine [periplasm]

150. ThymdSpc
   H+ [periplasm] + Thymidine [periplasm] <=> Thymidine [cytosol] + H+ [cytosol]
   Genes: Asuc_0358

151. PTRCfep
   Putrescine [extracellular space] <=> Putrescine [periplasm]

152. PtrcABC
   Putrescine [periplasm] + H2O [cytosol] + ATP [cytosol] => ADP [cytosol] + Orthophosphate [cytosol] + Putrescine [cytosol]
   Genes: ((((((((((((((Asuc_0320 or Asuc_1684) or Asuc_1695) or Asuc_0620) or Asuc_0432) or Asuc_0300) or Asuc_1745) or Asuc_1746) or Asuc_1743) or Asuc_1744) or Asuc_1528) or Asuc_1717) or Asuc_1715) or Asuc_1949) or Asuc_0181) or Asuc_1131

153. LYS_Lfep
   L-Lysine [extracellular space] <=> L-Lysine [periplasm]

154. LYSantipc
   L-Lysine [periplasm] + H+ [cytosol] <=> H+ [periplasm] + L-Lysine [cytosol]
   Genes: Asuc_1416

155. LYStpc
   L-Lysine [periplasm] + H+ [periplasm] => L-Lysine [cytosol] + H+ [cytosol]
   Genes: Asuc_0217

156. LysScp
   L-Lysine [periplasm] + H+ [periplasm] => L-Lysine [cytosol] + H+ [cytosol]
   Genes: Asuc_0217

157. INSfep
   Inosine [extracellular space] <=> Inosine [periplasm]

158. InsSpc
   Inosine [periplasm] + H+ [periplasm] <=> Inosine [cytosol] + H+ [cytosol]
   Genes: Asuc_0358

159. INSabc
   Inosine [periplasm] + H2O [cytosol] + ATP [cytosol] => ADP [cytosol] + Orthophosphate [cytosol] + Inosine [cytosol]
   Genes: ((((Asuc_0498 or Asuc_1897) or Asuc_0082) or Asuc_0490) or Asuc_0173) or Asuc_0195

160. FE2fep
   Fe2+ [extracellular space] <=> Fe2+ [periplasm]

161. Fe2ABC
   Fe2+ [periplasm] + H2O [cytosol] + ATP [cytosol] => ADP [cytosol] + Orthophosphate [cytosol] + Fe2+ [cytosol]
   Genes: ((((((((((((Asuc_0320 or Asuc_1684) or Asuc_1695) or Asuc_0620) or Asuc_0300) or Asuc_1746) or Asuc_1528) or Asuc_1826) or Asuc_1717) or Asuc_1715) or Asuc_1949) or Asuc_0181) or Asuc_1682) or Asuc_1131

162. Fe2fpc
   Fe2+ [periplasm] => Fe2+ [cytosol]
   Genes: Asuc_1014

163. ALA_Bfep
   beta-Alanine [extracellular space] <=> beta-Alanine [periplasm]

164. ALABNAtpc
   Sodium [periplasm] + beta-Alanine [periplasm] => Sodium [cytosol] + beta-Alanine [cytosol]
   Genes: Asuc_0284

165. ASP_Lfep
   L-Aspartate [extracellular space] <=> L-Aspartate [periplasm]

166. L-aspartate transport via ABC system, EC 3.6.3.21
   L-Aspartate [periplasm] + H2O [cytosol] + ATP [cytosol] => ADP [cytosol] + L-Aspartate [cytosol] + Orthophosphate [cytosol]
   Genes: ((((((((Asuc_1950 or Asuc_1951) or Asuc_0389) or Asuc_0620) or Asuc_0300) or Asuc_1668) or Asuc_1131) or Asuc_1430) or Asuc_1949) or Asuc_0928

167. CBPfep
   Carbamoyl phosphate [extracellular space] <=> Carbamoyl phosphate [periplasm]

168. PiSpc
   H+ [periplasm] + Orthophosphate [periplasm] => Orthophosphate [cytosol] + H+ [cytosol]
   Genes: Asuc_1077

169. LEU_Lfep
   L-Leucine [extracellular space] <=> L-Leucine [periplasm]

170. LeuABC
   H2O [cytosol] + L-Leucine [periplasm] + ATP [cytosol] => ADP [cytosol] + Orthophosphate [cytosol] + L-Leucine [cytosol]
   Genes: (((Asuc_0389 or Asuc_0620) or Asuc_0300) or Asuc_1668) or Asuc_1949

171. GUAfep
   Guanine [extracellular space] <=> Guanine [periplasm]

172. Guafpc
   Guanine [periplasm] <=> Guanine [cytosol]
   Genes: (Asuc_1603 or Asuc_1180) or Asuc_0408

173. HIS_Lfep
   L-Histidine [extracellular space] <=> L-Histidine [periplasm]

174. HisABC
   H2O [cytosol] + ATP [cytosol] + L-Histidine [periplasm] => ADP [cytosol] + Orthophosphate [cytosol] + L-Histidine [cytosol]
   Genes: (((Asuc_0389 or Asuc_0620) or Asuc_0300) or Asuc_1668) or Asuc_1949

175. MOBDfep
   Molybdate [extracellular space] <=> Molybdate [periplasm]

176. MobdABC
   H2O [cytosol] + ATP [cytosol] + Molybdate [periplasm] => Molybdate [cytosol] + ADP [cytosol] + Orthophosphate [cytosol]
   Genes: ((((((((Asuc_0320 or Asuc_1695) or Asuc_1746) or Asuc_1559) or Asuc_0181) or Asuc_1528) or Asuc_0180) or Asuc_1717) or Asuc_1131) or Asuc_0928

177. GLYC_Rfep
   D-Glycerate [extracellular space] <=> D-Glycerate [periplasm]

178. GlycRSpc
   H+ [periplasm] + D-Glycerate [periplasm] => D-Glycerate [cytosol] + H+ [cytosol]
   Genes: ((Asuc_1157 or Asuc_1848) or Asuc_0119) or Asuc_0889

179. H2O2tpc
   Hydrogen peroxide [periplasm] <=> Hydrogen peroxide [cytosol]
   Genes: Asuc_1603 or Asuc_0408

180. ATPSYN, EC 3.6.3.14, 3.6.1.8, 3.6.4.13
   ADP [cytosol] + 4 H+ [periplasm] + Orthophosphate [cytosol] => H2O [cytosol] + ATP [cytosol] + 3 H+ [cytosol]
   Genes: ((((Asuc_0024 or Asuc_2059) or (Asuc_0331 or Asuc_0333)) or Asuc_1152) or Asuc_0054) or ((((Asuc_0325 or Asuc_0327) or Asuc_0326) or Asuc_0329) or Asuc_0328)

181. UDPGabc
   UDP-glucose [cytosol] + H2O [cytosol] + ATP [cytosol] => ADP [cytosol] + Orthophosphate [cytosol] + UDP-glucose [periplasm]
   Genes: Asuc_0786

182. ILE_Lfep
   L-Isoleucine [extracellular space] <=> L-Isoleucine [periplasm]

183. IleANTI
   H+ [periplasm] + L-Isoleucine [cytosol] <=> L-Isoleucine [periplasm] + H+ [cytosol]
   Genes: Asuc_1679 or Asuc_1678

184. IleABC
   H2O [cytosol] + L-Isoleucine [periplasm] + ATP [cytosol] => ADP [cytosol] + Orthophosphate [cytosol] + L-Isoleucine [cytosol]
   Genes: ((((((Asuc_1950 or Asuc_1951) or Asuc_0389) or Asuc_0620) or Asuc_0300) or Asuc_1668) or Asuc_1949) or Asuc_0928

185. GLCNfep
   D-Gluconic acid [extracellular space] <=> D-Gluconic acid [periplasm]

186. DGlucSpc
   D-Gluconic acid [periplasm] + H+ [periplasm] => D-Gluconic acid [cytosol] + H+ [cytosol]
   Genes: ((Asuc_1157 or Asuc_1848) or Asuc_0119) or Asuc_0889

187. INOSTfep
   myo-Inositol [extracellular space] <=> myo-Inositol [periplasm]

188. PHEMEfep
   Heme [extracellular space] <=> Heme [periplasm]

189. PhemeABC
   Heme [periplasm] + H2O [cytosol] + ATP [cytosol] => ADP [cytosol] + Orthophosphate [cytosol] + Heme [cytosol]
   Genes: ((Asuc_1821 or Asuc_0905) or Asuc_1020) or Asuc_0904

190. PhemeABCp
   H2O [cytosol] + ATP [cytosol] + Heme [cytosol] => Heme [periplasm] + ADP [cytosol] + Orthophosphate [cytosol]
   Genes: Asuc_0217 or Asuc_1489

191. ADEfep
   Adenine [extracellular space] <=> Adenine [periplasm]

192. AdeSpc
   Adenine [periplasm] + H+ [periplasm] => Adenine [cytosol] + H+ [cytosol]
   Genes: Asuc_0940 or Asuc_1180

193. H2Ofep
   H2O [extracellular space] <=> H2O [periplasm]

194. PYDXNfec
   Pyridoxine [extracellular space] <=> Pyridoxine [cytosol]

195. CLfep
   Chloride [extracellular space] <=> Chloride [periplasm]

196. 4AbutSpc
   4-Aminobutanoate [periplasm] + Chloride [periplasm] => Chloride [cytosol] + 4-Aminobutanoate [cytosol]
   Genes: Asuc_0284

197. THYMfep
   Thymine [extracellular space] <=> Thymine [periplasm]

198. PYDX5Pfec
   Pyridoxal phosphate [extracellular space] <=> Pyridoxal phosphate [cytosol]

199. FORfep
   Formate [extracellular space] <=> Formate [periplasm]

200. Forfpc
   Formate [periplasm] <=> Formate [cytosol]
   Genes: Asuc_0208

201. SPMDfep
   Spermidine [extracellular space] <=> Spermidine [periplasm]

202. SpmdABC
   H2O [cytosol] + ATP [cytosol] + Spermidine [periplasm] => Spermidine [cytosol] + ADP [cytosol] + Orthophosphate [cytosol]
   Genes: ((((((((((((Asuc_0320 or Asuc_1684) or Asuc_1695) or Asuc_0300) or Asuc_0432) or Asuc_1745) or Asuc_1746) or Asuc_1743) or Asuc_1744) or Asuc_1528) or Asuc_1717) or Asuc_1715) or Asuc_1949) or Asuc_1131

203. MG2fep
   Magnesium [extracellular space] <=> Magnesium [periplasm]

204. Mg2fpc
   Magnesium [periplasm] <=> Magnesium [cytosol]
   Genes: Asuc_1979

205. TRP_Lfep
   L-Tryptophan [extracellular space] <=> L-Tryptophan [periplasm]

206. TrpABC
   H2O [cytosol] + L-Tryptophan [periplasm] + ATP [cytosol] => ADP [cytosol] + Orthophosphate [cytosol] + L-Tryptophan [cytosol]
   Genes: ((((((Asuc_1950 or Asuc_1951) or Asuc_0389) or Asuc_0620) or Asuc_0300) or Asuc_1668) or Asuc_1949) or Asuc_0928

207. TrpSpc
   H+ [periplasm] + L-Tryptophan [periplasm] => H+ [cytosol] + L-Tryptophan [cytosol]
   Genes: Asuc_0217 or Asuc_0628

208. TRPNApc
   Sodium [periplasm] + L-Tryptophan [periplasm] => Sodium [cytosol] + L-Tryptophan [cytosol]
   Genes: Asuc_1742 or Asuc_0284

209. ADNfep
   Adenosine [extracellular space] <=> Adenosine [periplasm]

210. ADNabc
   H2O [cytosol] + Adenosine [periplasm] + ATP [cytosol] => ADP [cytosol] + Orthophosphate [cytosol] + Adenosine [cytosol]
   Genes: ((((Asuc_0498 or Asuc_1897) or Asuc_0082) or Asuc_0490) or Asuc_0173) or Asuc_0195

211. AdnSpc
   H+ [periplasm] + Adenosine [periplasm] <=> Adenosine [cytosol] + H+ [cytosol]
   Genes: Asuc_0358

212. E_fep
   e- [extracellular space] <=> e- [periplasm]

213. FRUfep
   D-Fructose [extracellular space] <=> D-Fructose [periplasm]

214. Fructose transport via ATP transporter
   H2O [cytosol] + D-Fructose [periplasm] + ATP [cytosol] => ADP [cytosol] + Orthophosphate [cytosol] + D-Fructose [cytosol]
   Genes: ((((((((Asuc_0320 or Asuc_1896) or Asuc_1695) or Asuc_0181) or Asuc_1717) or Asuc_0172) or Asuc_0083) or Asuc_1131) or Asuc_0196) or Asuc_0197

215. FruPTS
   Phosphoenolpyruvate [cytosol] + D-Fructose [periplasm] => D-Fructose 6-phosphate [cytosol] + Pyruvate [cytosol]
   Genes: ((((Asuc_0288 or Asuc_0287) or Asuc_0936) or Asuc_0938) or Asuc_0937) or Asuc_0286

216. NH4fpc
   NH4+ [periplasm] <=> NH4+ [cytosol]

217. ASCBfep
   Ascorbate [extracellular space] <=> Ascorbate [periplasm]

218. AscPTS
   Phosphoenolpyruvate [cytosol] + Ascorbate [periplasm] => L-Ascorbate 6-phosphate [cytosol] + Pyruvate [cytosol]
   Genes: Asuc_0238 or Asuc_0239

219. Glyc3pANTI
   Orthophosphate [cytosol] + sn-Glycerol 3-phosphate [periplasm] <=> sn-Glycerol 3-phosphate [cytosol] + Orthophosphate [periplasm]
   Genes: Asuc_0593

220. MANTLfep
   D-Mannitol [extracellular space] <=> D-Mannitol [periplasm]

221. MantlPTS
   D-Mannitol [periplasm] + Phosphoenolpyruvate [cytosol] => D-Mannitol 1-phosphate [cytosol] + Pyruvate [cytosol]
   Genes: Asuc_0455

222. MANTLtpc
   D-Mannitol [periplasm] + H+ [periplasm] <=> D-Mannitol [cytosol] + H+ [cytosol]
   Genes: Asuc_0496

223. MANTLabc
   D-Mannitol [periplasm] + H2O [cytosol] + ATP [cytosol] => ADP [cytosol] + D-Mannitol [cytosol] + Orthophosphate [cytosol]
   Genes: ((((((Asuc_0320 or Asuc_1684) or Asuc_1695) or Asuc_1746) or Asuc_1528) or Asuc_1717) or Asuc_1715) or Asuc_1131

224. 2FE2Sfec
   [2Fe-2S] iron-sulfur cluster [extracellular space] <=> [2Fe-2S] iron-sulfur cluster [cytosol]

225. DHAfep
   Glycerone [extracellular space] <=> Glycerone [periplasm]

226. AKGfep
   2-Oxoglutarate [extracellular space] <=> 2-Oxoglutarate [periplasm]

227. CO2fep
   CO2 [extracellular space] <=> CO2 [periplasm]

228. XYL_Dfep
   D-Xylose [extracellular space] <=> D-Xylose [periplasm]

229. XylABC
   H2O [cytosol] + ATP [cytosol] + D-Xylose [periplasm] => ADP [cytosol] + Orthophosphate [cytosol] + D-Xylose [cytosol]
   Genes: ((((((((((((((((Asuc_0497 or Asuc_0320) or Asuc_1896) or Asuc_0499) or Asuc_1695) or Asuc_0498) or Asuc_1897) or Asuc_1717) or Asuc_0082) or Asuc_0181) or Asuc_0172) or Asuc_0491) or Asuc_0083) or Asuc_0490) or Asuc_0196) or Asuc_1131) or Asuc_0173) or Asuc_0195

230. XylSpc
   H+ [periplasm] + D-Xylose [periplasm] <=> D-Xylose [cytosol] + H+ [cytosol]
   Genes: Asuc_0496

231. H2fec
   Hydrogen [extracellular space] <=> Hydrogen [cytosol]

232. H2fpc
   Hydrogen [periplasm] <=> Hydrogen [cytosol]

233. URAfep
   Uracil [extracellular space] <=> Uracil [periplasm]

234. UraSpc
   Uracil [periplasm] + H+ [periplasm] => H+ [cytosol] + Uracil [cytosol]
   Genes: Asuc_1772 or Asuc_1902

235. Hfep
   H+ [extracellular space] <=> H+ [periplasm]

236. PIfep
   Orthophosphate [extracellular space] <=> Orthophosphate [periplasm]

237. AcmumPTS
   Phosphoenolpyruvate [cytosol] + N-Acetylmuramate [periplasm] => N-Acetylmuramic acid 6-phosphate [cytosol] + Pyruvate [cytosol]
   Genes: Asuc_0914

238. NaHANTI
   2 H+ [periplasm] + Sodium [cytosol] <=> Sodium [periplasm] + 2 H+ [cytosol]
   Genes: (Asuc_1886 or Asuc_1995) or Asuc_1090

239. CITfep
   Citrate [extracellular space] <=> Citrate [periplasm]

240. CitSpc
   H+ [periplasm] + Citrate [periplasm] => Citrate [cytosol] + H+ [cytosol]
   Genes: Asuc_1303

241. 26DAP_Mfep
   meso-2,6-Diaminoheptanedioate [extracellular space] <=> meso-2,6-Diaminoheptanedioate [periplasm]

242. 26DAPabc
   meso-2,6-Diaminoheptanedioate [periplasm] + H2O [cytosol] + ATP [cytosol] => meso-2,6-Diaminoheptanedioate [cytosol] + ADP [cytosol] + Orthophosphate [cytosol]
   Genes: ((((((((Asuc_0299 or Asuc_0298) or Asuc_1951) or Asuc_0793) or Asuc_0620) or Asuc_0300) or Asuc_1668) or Asuc_0181) or Asuc_0618) or Asuc_1949

243. GSNfep
   Guanosine [extracellular space] <=> Guanosine [periplasm]

244. GSNtpc
   Guanosine [periplasm] + H+ [periplasm] <=> Guanosine [cytosol] + H+ [cytosol]
   Genes: Asuc_0358

245. GSNatp
   Guanosine [periplasm] + H2O [cytosol] + ATP [cytosol] => Guanosine [cytosol] + ADP [cytosol] + Orthophosphate [cytosol]
   Genes: ((((Asuc_0498 or Asuc_1897) or Asuc_0082) or Asuc_0490) or Asuc_0173) or Asuc_0195

246. LCTSfep
   Lactose [extracellular space] <=> Lactose [periplasm]

247. Lactose transport via ABC system (import)
   Lactose [periplasm] + H2O [cytosol] + ATP [cytosol] => ADP [cytosol] + Orthophosphate [cytosol] + Lactose [cytosol]
   Genes: (((((((Asuc_0320 or Asuc_1684) or Asuc_1695) or Asuc_1746) or Asuc_0181) or Asuc_1528) or Asuc_1715) or Asuc_1131) or Asuc_1949

248. LctsSpc
   Lactose [periplasm] + H+ [periplasm] <=> H+ [cytosol] + Lactose [cytosol]
   Genes: Asuc_1397 or Asuc_1424

249. PiSipc
   Sodium [periplasm] + Orthophosphate [periplasm] => Sodium [cytosol] + Orthophosphate [cytosol]
   Genes: (Asuc_1568 or Asuc_0020) or Asuc_1077

250. MANfep
   D-Mannose [extracellular space] <=> D-Mannose [periplasm]

251. Mannose transport via ABC transporter
   D-Mannose [periplasm] + H2O [cytosol] + ATP [cytosol] => D-Mannose [cytosol] + ADP [cytosol] + Orthophosphate [cytosol]
   Genes: ((((((((((((((Asuc_0320 or Asuc_1896) or Asuc_1684) or Asuc_1695) or Asuc_1746) or Asuc_1754) or Asuc_1755) or Asuc_1528) or Asuc_1717) or Asuc_1715) or Asuc_0172) or Asuc_0083) or Asuc_1131) or Asuc_0196) or Asuc_1430) or Asuc_0197

252. MANNtpc
   D-Mannose [periplasm] + H+ [periplasm] <=> D-Mannose [cytosol] + H+ [cytosol]
   Genes: Asuc_0496

253. ManPTS
   Phosphoenolpyruvate [cytosol] + D-Mannose [periplasm] => D-Mannose 6-phosphate [cytosol] + Pyruvate [cytosol]
   Genes: (((((((Asuc_0288 or Asuc_0585) or Asuc_0587) or Asuc_0936) or Asuc_0937) or Asuc_0938) or Asuc_0286) or Asuc_0287) or Asuc_0586

254. XANfep
   Xanthine [extracellular space] <=> Xanthine [periplasm]

255. XanSpc
   H+ [periplasm] + Xanthine [periplasm] => Xanthine [cytosol] + H+ [cytosol]
   Genes: Asuc_1902

256. TYR_Lfep
   L-Tyrosine [extracellular space] <=> L-Tyrosine [periplasm]

257. TyrABC
   L-Tyrosine [periplasm] + H2O [cytosol] + ATP [cytosol] => ADP [cytosol] + L-Tyrosine [cytosol] + Orthophosphate [cytosol]
   Genes: ((((((Asuc_1950 or Asuc_1951) or Asuc_0389) or Asuc_0620) or Asuc_0300) or Asuc_1668) or Asuc_1949) or Asuc_0928

258. IDON_Lfep
   L-Idonate [extracellular space] <=> L-Idonate [periplasm]

259. IdonSpc
   L-Idonate [periplasm] + H+ [periplasm] => L-Idonate [cytosol] + H+ [cytosol]
   Genes: (Asuc_1157 or Asuc_1848) or Asuc_0119

260. CYTCOAA3
   Oxygen [cytosol] + 4 Ferrocytochrome c [cytosol] + 4 H+ [cytosol] => 2 H2O [cytosol] + 8 H+ [periplasm] + 4 Ferricytochrome c [cytosol]
   Genes: Asuc_1796 or Asuc_1797

261. VAL_Lfep
   L-Valine [extracellular space] <=> L-Valine [periplasm]

262. ValABC
   H2O [cytosol] + ATP [cytosol] + L-Valine [periplasm] => ADP [cytosol] + L-Valine [cytosol] + Orthophosphate [cytosol]
   Genes: (((Asuc_0389 or Asuc_0620) or Asuc_0300) or Asuc_1668) or Asuc_1949

263. GALfep
   D-Galactose [extracellular space] <=> D-Galactose [periplasm]

264. GalABC
   H2O [cytosol] + D-Galactose [periplasm] + ATP [cytosol] => ADP [cytosol] + Orthophosphate [cytosol] + D-Galactose [cytosol]
   Genes: (Asuc_1896 or Asuc_1897) or Asuc_1898

265. TSULfep
   Thiosulfuric acid [extracellular space] <=> Thiosulfuric acid [periplasm]

266. TsulABC
   H2O [cytosol] + Thiosulfuric acid [periplasm] + ATP [cytosol] => Thiosulfuric acid [cytosol] + ADP [cytosol] + Orthophosphate [cytosol]
   Genes: ((((((((((((((Asuc_0793 or Asuc_1684) or Asuc_1695) or Asuc_0620) or Asuc_0300) or Asuc_1746) or Asuc_0786) or Asuc_1717) or Asuc_1715) or Asuc_1949) or Asuc_0928) or Asuc_0181) or Asuc_0180) or Asuc_1693) or Asuc_1694) or Asuc_1692

267. MET_Lfep
   L-Methionine [extracellular space] <=> L-Methionine [periplasm]

268. METNApc
   L-Methionine [periplasm] + Sodium [periplasm] => L-Methionine [cytosol] + Sodium [cytosol]
   Genes: Asuc_0284

269. Metfpc
   L-Methionine [periplasm] <=> L-Methionine [cytosol]
   Genes: Asuc_0594

270. MetABC
   L-Methionine [periplasm] + H2O [cytosol] + ATP [cytosol] => L-Methionine [cytosol] + ADP [cytosol] + Orthophosphate [cytosol]
   Genes: ((((((((((((Asuc_1950 or Asuc_1951) or Asuc_0034) or Asuc_0389) or Asuc_0620) or Asuc_0300) or Asuc_1668) or Asuc_0786) or Asuc_1949) or Asuc_0928) or Asuc_0181) or Asuc_1430) or Asuc_0033) or Asuc_0032

271. GLCRfep
   D-Glucarate [extracellular space] <=> D-Glucarate [periplasm]

272. GlcrSpc
   D-Glucarate [periplasm] + H+ [periplasm] <=> D-Glucarate [cytosol] + H+ [cytosol]
   Genes: Asuc_1584

273. Nicotinamide riboside transport
   Nicotinamide-beta-riboside [periplasm] => Nicotinamide-beta-riboside [cytosol]
   Genes: Asuc_1993

274. 23DOGULNfep
   (4R,5S)-4,5,6-Trihydroxy-2,3-dioxohexanoate [extracellular space] <=> (4R,5S)-4,5,6-Trihydroxy-2,3-dioxohexanoate [periplasm]

275. 23DOGULNpc
   (4R,5S)-4,5,6-Trihydroxy-2,3-dioxohexanoate [periplasm] + H+ [periplasm] => (4R,5S)-4,5,6-Trihydroxy-2,3-dioxohexanoate [cytosol] + H+ [cytosol]
   Genes: (((((((((Asuc_0156 or Asuc_1577) or Asuc_1579) or Asuc_1921) or Asuc_0368) or Asuc_0148) or Asuc_0271) or Asuc_0270) or Asuc_0273) or Asuc_0272) or Asuc_1165

276. SER_Lfep
   L-Serine [extracellular space] <=> L-Serine [periplasm]

277. SerSpc
   L-Serine [periplasm] + Sodium [periplasm] => L-Serine [cytosol] + Sodium [cytosol]
   Genes: Asuc_0947

278. SerABC
   L-Serine [periplasm] + H2O [cytosol] + ATP [cytosol] => L-Serine [cytosol] + ADP [cytosol] + Orthophosphate [cytosol]
   Genes: ((((((Asuc_1950 or Asuc_1951) or Asuc_0389) or Asuc_0620) or Asuc_0300) or Asuc_1668) or Asuc_1949) or Asuc_0928

279. THMfep
   Thiamin [extracellular space] <=> Thiamin [periplasm]

280. ThmABC
   H2O [cytosol] + Thiamin [periplasm] + ATP [cytosol] => ADP [cytosol] + Orthophosphate [cytosol] + Thiamin [cytosol]
   Genes: ((((((((Asuc_0320 or Asuc_0793) or Asuc_1684) or Asuc_1695) or Asuc_0620) or Asuc_0181) or Asuc_0180) or Asuc_1717) or Asuc_1131) or Asuc_1949

281. LAC_Dfep
   (R)-Lactate [extracellular space] <=> (R)-Lactate [periplasm]

282. CSNfep
   Cytosine [extracellular space] <=> Cytosine [periplasm]

283. CsnSpc
   Cytosine [periplasm] + H+ [periplasm] => Cytosine [cytosol] + H+ [cytosol]
   Genes: Asuc_1189

284. 4ABUTfep
   4-Aminobutanoate [extracellular space] <=> 4-Aminobutanoate [periplasm]

285. 4ABUTabc
   4-Aminobutanoate [periplasm] + H2O [cytosol] + ATP [cytosol] => ADP [cytosol] + Orthophosphate [cytosol] + 4-Aminobutanoate [cytosol]
   Genes: ((((((((((Asuc_0320 or Asuc_1684) or Asuc_1695) or Asuc_0620) or Asuc_0300) or Asuc_1746) or Asuc_0181) or Asuc_1528) or Asuc_1717) or Asuc_1715) or Asuc_1131) or Asuc_1949

Genes: Asuc_0156, Asuc_1577, Asuc_1921, Asuc_0368, Asuc_0148, Asuc_0271, Asuc_0272, Asuc_1165, Asuc_0142, Asuc_1821, Asuc_0905, Asuc_1020, Asuc_0904, Asuc_0455, Asuc_0358, Asuc_1848, Asuc_0889, Asuc_0119, Asuc_0320, Asuc_1684, Asuc_1695, Asuc_1746, Asuc_0316, Asuc_1754, Asuc_1528, Asuc_0318, Asuc_1717, Asuc_0317, Asuc_1715, Asuc_0319, Asuc_1949, Asuc_0181, Asuc_1131, Asuc_0919, Asuc_1950, Asuc_1951, Asuc_0389, Asuc_0620, Asuc_0300, Asuc_1668, Asuc_0928, Asuc_0496, Asuc_1584, Asuc_1416, Asuc_0747, Asuc_0284, Asuc_1424, Asuc_0498, Asuc_1897, Asuc_0082, Asuc_0490, Asuc_0173, Asuc_0195, Asuc_1919, Asuc_1568, Asuc_0020, Asuc_0299, Asuc_0298, Asuc_0793, Asuc_0618, Asuc_1603, Asuc_1180, Asuc_0408, Asuc_0940, Asuc_0994, Asuc_0995, Asuc_0996, Asuc_0127, Asuc_1740, Asuc_1735, Asuc_0602, Asuc_1738, Asuc_0603, Asuc_1739, Asuc_1736, Asuc_1430, Asuc_0551, Asuc_1517, Asuc_0217, Asuc_0786, Asuc_0843, Asuc_0180, Asuc_1693, Asuc_1694, Asuc_1692, Asuc_0975, Asuc_0947, Asuc_1999, Asuc_1679, Asuc_1678, Asuc_0079, Asuc_0671, Asuc_1896, Asuc_0172, Asuc_0083, Asuc_0196, Asuc_0197, Asuc_1579, Asuc_0270, Asuc_0273, Asuc_0965, Asuc_1157, Asuc_0617, Asuc_0619, Asuc_1807, Asuc_0032, Asuc_1704, Asuc_1263, Asuc_1262, Asuc_1265, Asuc_1264, Asuc_0452, Asuc_0322, Asuc_0716, Asuc_1484, Asuc_0238, Asuc_0239, Asuc_0645, Asuc_0497, Asuc_0499, Asuc_0491, Asuc_1755, Asuc_1559, Asuc_1728, Asuc_0416, Asuc_0034, Asuc_0033, Asuc_0531, Asuc_1077, Asuc_0183, Asuc_1482, Asuc_1978, Asuc_1397, Asuc_0432, Asuc_1745, Asuc_1743, Asuc_1744, Asuc_1129, Asuc_1130, Asuc_0594, Asuc_0024, Asuc_2059, Asuc_0331, Asuc_0333, Asuc_1152, Asuc_0054, Asuc_0325, Asuc_0327, Asuc_0326, Asuc_0329, Asuc_0328, Asuc_0288, Asuc_0287, Asuc_0936, Asuc_0938, Asuc_0937, Asuc_0286, Asuc_2038, Asuc_2036, Asuc_2037, Asuc_2034, Asuc_2035, Asuc_1979, Asuc_1826, Asuc_1682, Asuc_1825, Asuc_1782, Asuc_0914, Asuc_0246, Asuc_0512, Asuc_1886, Asuc_0128, Asuc_1014, Asuc_0593, Asuc_1034, Asuc_1278, Asuc_1277, Asuc_1279, Asuc_1281, Asuc_1280, Asuc_1189, Asuc_1303, Asuc_0208, Asuc_1995, Asuc_1090, Asuc_0023, Asuc_1772, Asuc_1902, Asuc_1898, Asuc_1489, Asuc_0454, Asuc_0435, Asuc_0434, Asuc_0436, Asuc_2058, Asuc_1199, Asuc_0628, Asuc_1796, Asuc_1797, Asuc_1742, Asuc_1993, Asuc_0585, Asuc_0587, Asuc_0586